The Akt/mTORC1 signaling pathway leading to accelerated translation and increased protein synthesis
Redox control of skeletal muscle atrophy. Scott K. Powers, et al. Free Radic Biol Med. ;98:208-217. PMC5006677, Figure 1

Schematic of the Akt/mTORC1 signaling pathway leading to accelerated translation and increased protein synthesis. Note that both ROS and RNS have been shown to impede one or more steps leading to a decrease in muscle protein synthesis. See text for details.

Possible Homo sapiens genes, matched automatically to the figure's text: IGF1, PDK1, IRS1, TSC2, TSC1, RHEB
